SMAD2 (SMAD family member 2)
Signalling relations curated in SPIKE. Organism: Homo sapiens.

- Member of: SMAD2-CTNNB1 (complex); R-SMAD (family)
- Upstream: MIR155 inhibits (-) SMAD2. Luciferase activity assay [Xiao 2009, PMID 19650740]
- Upstream: LEF/TCF-BETA CATENIN activates (+) SMAD2 by physical interaction [Lei 2004, PMID 15292219]
- Upstream: EP300 activates (+) SMAD2 by transcription regulation [Wrana 1994, PMID 8047140] [Chen 2003, PMID 12958365] [Lawler 1997, PMID 9169454] [Chen 1995, PMID 7878020] [Carl 2005, PMID 16027720] [Kim 2009, PMID 19171760] [Lin 2007, PMID 17469772] [Simonsson 2006, PMID 17074756]
- Upstream: CAMK2A inhibits (-) SMAD2 by phosphorylation [Wicks 2000, PMID 11027280]
- Upstream: NEDD4L inhibits (-) SMAD2 by ubiquitination [Kuratomi 2005, PMID 15496141]
- Upstream: PPM1A inhibits (-) SMAD2 by dephosphorylation [Lin 2006, PMID 16751101]
- Upstream: KAT2B activates (+) SMAD2 by acetylation [Simonsson 2006, PMID 17074756]
- Upstream: CREBBP activates (+) SMAD2 by acetylation [Simonsson 2006, PMID 17074756]
- Upstream: TGFBR2 activates (+) SMAD2 by phosphorylation [Conery 2004, PMID 15104092]
- Upstream: TGFBR1 activates (+) SMAD2 by phosphorylation [Rao 2005, PMID 16024789] [Paling 2002, PMID 12220225] [McDermott 2002, PMID 11744690] [Kollewe, C 2004, PMID 14625308] [Stein 1997, PMID 9235954] [Sano 1999, PMID 10085140] [Souchelnytskyi 1997, PMID 9346966] [Conery 2004, PMID 15104092]
- Downstream: SMAD2 activates (+) DAPK1 by transcription regulation [Jang 2002, PMID 11740493]
- Downstream: SMAD2 activates (+) GNRHR by transcription regulation [Cheng 2005, PMID 15561800]
- Downstream: SMAD2 activates (+) LEF/TCF-BETA CATENIN by physical interaction, acting on TCF7L2 [Lei 2004, PMID 15292219]
- Downstream: SMAD2 activates (+) NANOG by transcription regulation [Shin 2011, PMID 21402155]
- Downstream: SMAD2 activates (+) mir181. Drosha-mediated miRNA maturation. [Wang 2011, PMID 21102523]
- Downstream: SMAD2 activates (+) Drosha (small) by physical interaction, acting on DGCR8 [Wang 2011, PMID 21102523]
- Downstream: SMAD2 activates (+) the regulation of COL1A1 by SP1 by transcription regulation, acting on SP1 [Sysa 2009, PMID 19558215]
- Interacts with: DNAJC7 (Y2H) [PMID 15231748]; TBC1D1 (Y2H) [PMID 15231748]; LAMA5 (Y2H) [PMID 15231748]; MED24 [PMID 12167862]; MEF2A [PMID 11160896]; ANAPC2 (Y2H) [PMID 15231748]; ROCK1 (Y2H) [PMID 15231748]; DOCK8 (Y2H) [PMID 15231748]; RPS14 (IP) [PMID 15231748, 16713569]; EIF4ENIF1 (IP) [PMID 16713569]; CYP11A1 (Y2H) [PMID 15231748]; PARD3 [PMID 12650946]; EID2 [PMID 14612439]; MED15 [PMID 12167862]; PLIN3 (Y2H) [PMID 15231748]; CTNNB1 [PMID 12000714]; RNPC3 (Y2H) [PMID 15231748]; SNAPIN (Y2H) [PMID 15231748]; DAB2 (IP) [PMID 11387212, 16713569]; TP63 (IP) [PMID 19345189]; RUNX2 [PMID 10531362]; CSH2 (Y2H) [PMID 15231748]; SNW1 [PMID 11278756]; COPS5 (IP) [PMID 15231748, 16713569]; ZMYND11 (Y2H) [PMID 15231748]
- Interacts with: TRIM33 (IP) [PMID 19135894]; NUP214 [PMID 12917407]; PSMD8 (Y2H) [PMID 15231748]; KPNB1 (Y2H) [PMID 15231748]; SKIL [PMID 11691834, 15231748]; FOXH1 [PMID 9702198]; DVL1 [PMID 12650946]; EP300 [PMID 10199400]; C22orf46P (Y2H) [PMID 15231748]; ESR1 [PMID 11555647]; ANTXR2 (Y2H) [PMID 15231748]; UBA52 (Y2H) [PMID 15231748]; ABTB1 (Y2H) [PMID 15231748]; MED6 [PMID 12167862]; MEF2C [PMID 11160896]; ZNF41 (Y2H) [PMID 15231748]; CDC16 [PMID 11691834]; RXRA (Y2H) [PMID 15231748]; ZFYVE9 (Y2H) [PMID 15231748]; KHDRBS1 (Y2H) [PMID 15231748]; ERBIN [PMID 12650946]; PAXIP1 (Y2H) [PMID 15231748]; ZEB2 [PMID 10485843, 15231748]; BAZ1A (Y2H) [PMID 15231748]; PEX19 (Y2H) [PMID 15231748]
- Interacts with: CDC27 [PMID 11691834]; CISH (Y2H) [PMID 15231748]; STAMBPL1 [PMID 14728725]; SMAD2 [PMID 12374795]; SMAD2 [PMID 12374795]; SMAD4 (Y2H) [PMID 9311995, 12167862, 17145710, 19135894]; SMAD3 [PMID 9311995]; SMAD9 (Y2H) [PMID 15231748]; OS9 (Y2H) [PMID 15231748]; PSMD11 (Y2H) [PMID 15231748]; ZNHIT6 (Y2H) [PMID 15231748]; UBR5 (Y2H) [PMID 15231748]; SKI [PMID 10485843]; RANBP9 (Y2H) [PMID 15231748]; PPM1A [PMID 16751101]; CREBBP (Y2H) [PMID 15231748]; MYC [PMID 11804592]; PSAP (IP) [PMID 15231748, 16713569]; PPP2R1A (Y2H) [PMID 15231748]; EIF3L (Y2H) [PMID 15231748]; TP73 [PMID 12732139]; TP53 [PMID 12732139]; RPS27A (Y2H) [PMID 15231748]; SMURF1 (Y2H) [PMID 15231748]; PRKAR1A (Y2H) [PMID 15231748]
- Interacts with: DCUN1D1 (Y2H) [PMID 15231748]; SMURF2 (Y2H) [PMID 15231748]; NUP153 [PMID 12191473]; ZEB1 [PMID 12743038]; KAT2B [PMID 11058129]; RANBP6 (Y2H) [PMID 15231748]; TRIM62 (Y2H) [PMID 15231748]; TGFBR1 [PMID 9346966, 18511908]; TGIF1 [PMID 10199400]; TGM2 (Y2H) [PMID 15231748]; AFDN (Y2H) [PMID 15231748]; BPTF [PMID 18974875]; BTBD2 (Y2H) [PMID 15231748]; SP1 [PMID 12631740]; SNRNP70 (Y2H) [PMID 15231748]; SRI (Y2H) [PMID 15231748]; CUL5 (Y2H) [PMID 15231748]; ST13 (Y2H) [PMID 15231748]; DENND2B (Y2H) [PMID 15231748]; NAGK (Y2H) [PMID 15231748]; PAPPA (Y2H) [PMID 15231748]; LEF1 [PMID 10890911]; NFYC [PMID 12023901]; EEF1A1 (Y2H) [PMID 15231748]; WASHC4 (Y2H) [PMID 15231748]
- Interacts with: GATAD2B (Y2H) [PMID 15231748]; NCOA6 (Y2H) [PMID 15231748]; RNF123 (Y2H) [PMID 15231748]; PAPOLA (Y2H) [PMID 15231748]; PSG11 (Y2H) [PMID 15231748]; ANK3 (Y2H) [PMID 15231748]; RARB (Y2H) [PMID 15231748]; NEDD4L [PMID 15231748, 15496141]